Equation: IDP + ATP = ITP + ADP
Left side:
- IDP [IDP(3−)]: CHEBI:58280; formula C10H11N4O11P2, charge -3; SMILES O=c1[nH]cnc2c1ncn2[C@@H]1O[C@H](COP(=O)([O-])OP(=O)([O-])[O-])[C@@H](O)[C@H]1O
- ATP [ATP(4−)]: CHEBI:30616; formula C10H12N5O13P3, charge -4; SMILES Nc1ncnc2c1ncn2[C@@H]1O[C@H](COP(=O)([O-])OP(=O)([O-])OP(=O)([O-])[O-])[C@@H](O)[C@H]1O
Right side:
- ITP [ITP(4−)]: CHEBI:61402; formula C10H11N4O14P3, charge -4; SMILES O=c1[nH]cnc2c1ncn2[C@@H]1O[C@H](COP(=O)([O-])OP(=O)([O-])OP(=O)([O-])[O-])[C@@H](O)[C@H]1O
- ADP [ADP(3−)]: CHEBI:456216; formula C10H12N5O10P2, charge -3; SMILES Nc1ncnc2c1ncn2[C@@H]1O[C@H](COP(=O)([O-])OP(=O)([O-])[O-])[C@@H](O)[C@H]1O
Reaction SMILES (left to right): O=C1NC=NC2=C1N=CN2[C@@H]1O[C@H](COP(=O)([O-])OP(=O)([O-])[O-])[C@@H](O)[C@H]1O.NC1=NC=NC2=C1N=CN2[C@@H]1O[C@H](COP(=O)([O-])OP(=O)([O-])OP(=O)([O-])[O-])[C@@H](O)[C@H]1O>>O=C1NC=NC2=C1N=CN2[C@@H]1O[C@H](COP(=O)([O-])OP(=O)([O-])OP(=O)([O-])[O-])[C@@H](O)[C@H]1O.NC1=NC=NC2=C1N=CN2[C@@H]1O[C@H](COP(=O)([O-])OP(=O)([O-])[O-])[C@@H](O)[C@H]1O
Status: approved, chemically balanced.
Specific form of: a ribonucleoside 5'-diphosphate + ATP = a ribonucleoside 5'-triphosphate + ADP (RHEA:18113)

Enzymes curated in Swiss-Prot (26 proteins, 20 organisms):
- Homo sapiens (Human): NME1 (P15531; physiological direction left-to-right; experimental; PMID:1851158); NME2 (P22392; physiological direction left-to-right; experimental; PMID:1851158)
- Bos taurus (Bovine): NME1 (P52175; physiological direction left-to-right; by similarity); NME2 (Q3T0Q4; physiological direction left-to-right; by similarity)
- Canis lupus familiaris (Dog) (Canis familiaris): NME2 (Q50KA8; physiological direction left-to-right; by similarity); NME1 (Q50KA9; physiological direction left-to-right; by similarity)
- Macruronus magellanicus (Patagonian grenadier) (Macruronus novaezelandiae magellanicus): nme2 (P85292; physiological direction left-to-right; by similarity)
- Macruronus novaezelandiae (Blue grenadier) (Macruronus novaezelandiae novaezelandiae): nme2 (P85291; physiological direction left-to-right; by similarity)
- Merluccius australis australis (Austral hake): nme2 (P85288; physiological direction left-to-right; by similarity)
- Merluccius bilinearis (Silver hake): nme2 (P85290; physiological direction left-to-right; by similarity)
- Merluccius capensis (Shallow-water Cape hake) (Gadus merluccius): nme2 (P85281; physiological direction left-to-right; by similarity)
- Merluccius gayi (South Pacific hake) (Merluccius gayi peruanus): nme2 (P85286; physiological direction left-to-right; by similarity)
- Merluccius hubbsi (Argentine hake) (Merluccius gayi hubbsi): nme2 (P85285; physiological direction left-to-right; by similarity)
- Merluccius merluccius (European hake): nme2 (P85280; physiological direction left-to-right; by similarity)
- Merluccius paradoxus (Deep-water Cape hake) (Merluccius capensis paradoxus): nme2 (P85284; physiological direction left-to-right; by similarity)
- Merluccius polli (Benguela hake) (Merluccius cadenati): nme2 (P85283; physiological direction left-to-right; by similarity)
- Merluccius polylepis (Southern hake) (Merluccius australis polylepis): nme2 (P85287; physiological direction left-to-right; by similarity)
- Merluccius productus (North Pacific hake) (Merlangus productus): nme2 (P85289; physiological direction left-to-right; by similarity)
- Merluccius senegalensis (Senegalese hake) (Merluccius merluccius senegalensis): nme2 (P85282; physiological direction left-to-right; by similarity)
- Mus musculus (Mouse): Nme1 (P15532; physiological direction left-to-right; by similarity); Nme2 (Q01768; physiological direction left-to-right; by similarity)
- Pongo abelii (Sumatran orangutan) (Pongo pygmaeus abelii): NME1 (Q5RC56; physiological direction left-to-right; by similarity); NME2 (Q5RFH3; physiological direction left-to-right; by similarity)
- Rattus norvegicus (Rat): Nme2 (P19804; physiological direction left-to-right; by similarity); Nme1 (Q05982; physiological direction left-to-right; by similarity)
- Sus scrofa (Pig): NME2 (Q2EN76; physiological direction left-to-right; by similarity)

Literature: PMID:33089641

Enzyme classification: EC 2.7.4.6, nucleoside-diphosphate kinase
Cross-references: KEGG R00722; EcoCyc RXN-14120; MetaCyc RXN-14120
Rhea entry RHEA:30347.
